L-arabinan degradation in Aspergillus nidulans (strain FGSC A4 / ATCC 38163 / CBS 112.46 / NRRL 194 / M139) (Emericella nidulans)

Class: Glycan metabolism

Member: Probable alpha-L-arabinofuranosidase A, gene abfA, UniProt Q5BA89, EC 3.2.1.55
  Hydrolysis of terminal non-reducing alpha-L-arabinofuranoside residues in alpha-L-arabinosides.
  Location: Secreted
  Function: Alpha-L-arabinofuranosidase involved in the degradation of arabinoxylan, a major component of plant hemicellulose. Acts only on small linear 1,5-alpha-linked L-arabinofuranosyl oligosaccharides (By similarity).
Member: Alpha-L-arabinofuranosidase B, gene abfB, UniProt O74288, EC 3.2.1.55
  Hydrolysis of terminal non-reducing alpha-L-arabinofuranoside residues in alpha-L-arabinosides.
  Location: Secreted
Member: Alpha-L-arabinofuranosidase C, gene abfC, UniProt Q5BDV3, EC 3.2.1.55
  Hydrolysis of terminal non-reducing alpha-L-arabinofuranoside residues in alpha-L-arabinosides.
  Location: Secreted
Member: Probable arabinan endo-1,5-alpha-L-arabinosidase A, gene abnA, UniProt Q5BA96, EC 3.2.1.99
  Endohydrolysis of (1->5)-alpha-arabinofuranosidic linkages in (1->5)-arabinans.
  Location: Secreted
  Function: Endo-1,5-alpha-L-arabinanase involved in degradation of pectin. Its preferred substrate is linear 1,5-alpha-L-arabinan (By similarity).
Member: Arabinan endo-1,5-alpha-L-arabinosidase B, gene abnB, UniProt Q5AZC8, EC 3.2.1.99
  Endohydrolysis of (1->5)-alpha-arabinofuranosidic linkages in (1->5)-arabinans.
  Location: Secreted
Member: Arabinan endo-1,5-alpha-L-arabinosidase C, gene abnC, UniProt Q5AUM3, EC 3.2.1.99
  Endohydrolysis of (1->5)-alpha-arabinofuranosidic linkages in (1->5)-arabinans.
  Location: Secreted
Member: Probable arabinan endo-1,5-alpha-L-arabinosidase D, gene abnD, UniProt Q5B8T6, EC 3.2.1.99
  Endohydrolysis of (1->5)-alpha-arabinofuranosidic linkages in (1->5)-arabinans.
  Location: Cell membrane; Lipid-anchor, GPI-anchor
